Ligand: SORL1
Organism: Homo sapiens
Protein name: Sortilin-related receptor

Receptors in cell-cell communication lists:
CNTFR (Ciliary neurotrophic factor receptor subunit alpha): listed by Cellinker (via LIANA), NicheNet v2